Involvement of PPARs in the Peculiar Energetic Metabolism of Tumor Cells
PMC6073339

Automatic matches of the figure's words to Homo sapiens gene names (unchecked): FAS, PPARA, CTNNB1, PDK4, UCP2, PDK1
